A biochemical reaction

## Equation
UDP-glucose + (-)-Menthol <=> UDP + (-)-Menthyl O-beta-D-glucoside

## Compounds
  UDP (C00015, C9H14N2O12P2)
  UDP-glucose (C00029, C15H24N2O17P2)
  (-)-Menthol (C00400, C10H20O)
  (-)-Menthyl O-beta-D-glucoside (C03962, C16H30O6)

## Substrate-product pairs
  UDP / UDP-glucose (RC00005)
  (-)-Menthol / (-)-Menthyl O-beta-D-glucoside (RC00049)

This reaction is UDPglucose:(-)-menthol O-beta-D-glucosyltransferase.
KEGG reaction R02179

## Enzymes
  monoterpenol beta-glucosyltransferase (EC 2.4.1.127)

## Cross-references
  RHEA: 11523
